Regulon: KdgR regulon
Organism: Thermotoga naphthophila RKU-10
Source: RegPrecise 3
Regulator type: Transcription factor
Regulation mode: repressor
Size: 19 genes in 6 operons
Method: comparative genomics reconstruction; positions are relative to the first gene's start codon
Biological process: Glucuronate utilization
Effector: 2-keto-3-deoxygluconate
Regulator family: IclR
Regulator locus tag: Tnap_0695
Regulog: KdgR - Thermotogales

Regulated operons:
- xtpF-xtpG-xtpK-xtpL-xtpE-aguA. Site: TGTGAAAGGAACTTTCAAA at -198 (score 6). Genes: xtpF (Tnap_0690): Xylan oligosaccharide ABC transporter, permease component 1; xtpG (Tnap_0689): Xylan oligosaccharide ABC transporter, permease component 2; xtpK (Tnap_0688): Xylan oligosaccharide ABC transporter, ATP-binding protein 1; xtpL (Tnap_0687): Xylan oligosaccharide ABC transporter, ATP-binding protein 2; xtpE (Tnap_0686): Xylan oligosaccharide ABC transporter, substrate-binding component; aguA (Tnap_0685): Alpha-glucuronidase (EC 3.2.1.139).
- uxaC-Tnap_0693. Site: TGAGAAAACCATTTTCAAA at -32 (score 5.9). Genes: uxaC (Tnap_0694): Uronate isomerase (EC 5.3.1.12); Tnap_0693: hypothetical protein.
- kdgR. Site: TTTGAAAATGGTTTTCTCA at -88 (score 5.9). Genes: kdgR (Tnap_0695): Predicted 2-keto-3-deoxygluconate-responsive regulator of glucuronate utilization, IclR family.
- xynA1-cenC. Site: TTTGAAAGTTCCTTTCACA at -138 (score 6). Genes: xynA1 (Tnap_0691): Endo-1,4-beta-xylanase A precursor (EC 3.2.1.8); cenC (Tnap_0692): Carbohydrate-binding CenC domain protein.
- xloE-xloF-xloG-xloK-xloL-xyl3-axeA. Site: TTTGAAATAATCTTTTACA at -135 (score 5.2). Genes: xloE (Tnap_0701): Xylose oligosaccharides ABC transporter, sugar-binding protein; xloF (Tnap_0702): Xylose oligosaccharides ABC transporter, permease protein 1; xloG (Tnap_0703): Xylose oligosaccharides ABC transporter, permease protein 2; xloK (Tnap_0704): Xylose oligosaccharides ABC transporter, ATP-binding protein 1; xloL (Tnap_0705): Xylose oligosaccharides ABC transporter, ATP-binding protein 2; xyl3 (Tnap_0706): Beta-xylosidase (EC 3.2.1.37); axeA (Tnap_0707): Acetyl xylan esterase (EC 3.1.1.41).
- xynB. Site: TGTAAAAGATTATTTCAAA at -103 (score 5.2). Genes: xynB (Tnap_0700): Endo-1,4-beta-xylanase B ( EC 3.2.1.8 ).
